Defective CYP26C1 causes FFDD4

Organism: Homo sapiens
Source: Reactome R-HSA-5579004

Retinoic acid (RA) is a biologically active analogue of vitamin A (retinol). RA plays an important role in regulating cell growth and differentiation. CYP26C1 is involved in the metabolic breakdown of RA by 4-hydroxylation. While CYP26C1 can hydroxylate the trans form, it is unique in hydroxylating the 9-cis isomer of RA (9cRA) (Taimi et al. 2004). Defects in CYP26C1 can cause focal facial dermal dysplasia 4 (FFDD4; MIM:614974), a rare syndrome characterised by facial lesions.
References, PMID: 14532297, 23161670

Part of: Metabolic disorders of biological oxidation enzymes

Steps:

1. Defective CYP26C1 does not 4-hydroxylate 9cRA
Failed reaction: it does not take place, and no products form. Normal inputs: NADPH + O2 + 9cRA + H+
Location: cytosol
Defective catalyst: CYP26C1 mutants [endoplasmic reticulum membrane], lacking its normal retinoic acid 4-hydroxylase activity
Retinoic acid (RA) is a biologically active analogue of vitamin A (retinol). RA plays an important role in regulating cell growth and differentiation. CYP26C1 is involved in the metabolic breakdown of RA by 4-hydroxylation. While CYP26C1 can hydroxylate the trans form, it is unique in hydroxylating the 9-cis isomer of RA (9cRA) (Taimi et al. 2004). Defects in CYP26C1 can cause focal facial dermal dysplasia 4 (FFDD4; MIM:614974), a rare syndrome characterised by facial lesions. Slavotinek et al. identified compound heterozygosity for a 7-bp tandem duplication (844_851dupCCATGCA) in exon 4 of the CYP26C1 gene, causing a frameshift mutation, Q477Hfs*129, and a 1433A-G transition in exon 6 that results in an R478R missense mutation. Both mutations caused loss of CYP26C1 function when transfected into COS-1 cells (Slavotinek et al. 2013).
Where:
  9cRA = 9-cis-retinoic acid
  CYP26C1 mutants = any of CYP26C1 Q284Hfs*129, CYP26C1 R478H
  CYP26C1 Q284Hfs*129: with Replacement of residues 284 to 411 by HHAGAEGVGCGAPLRRLLHHGQCQHLARPAATAASGGHRQDSGGAGGAGAGARVRLRARGRWGQRGAPARLRLRARPQPRGAGPSALRRLRGQGGAAPPAASVRGLPHRPAHLRARRLPDPQGLERDV
References, PMID: 14532297, 23161670

Participating genes (1): CYP26C1